Membrane bioenergetics in Bacillus subtilis
Subsystem of Immanuel2024 - Bacillus subtilis Levan Biosynthesis (BioModels MODEL2504110001), a genome-scale metabolic model of Bacillus subtilis. It holds 15 reactions and 46 genes.

1. ATP synthase four protons for one ATP (ATPS4r), EC 3.6.3.14
   ADP [cytoplasm or Unknown] + 4 H [extracellular] + Phosphate [cytoplasm or Unknown] ⇌ ATP [cytoplasm or Unknown] + H2O [cytoplasm or Unknown] + 3 H [cytoplasm or Unknown]
   Genes: BG10814 and BG10815 and BG10816 and BG10817 and BG10818 and BG10819 and BG10820 and BG10821 and BG10822

2. formate dehydrogenase (FDH), EC 1.2.1.2
   Formate + NAD+ → CO2 + Nicotinamide adenine dinucleotide reduced  (cytoplasm or Unknown)
   Genes: (BG10979 and BG13190) or (BG10979 and BG12294) or (BG10979 and BG13476)

3. flavin reductase (FLVR), EC 1.5.1.30, 1.5.1.41
   H + Nicotinamide adenine dinucleotide phosphate reduced + Riboflavin → NADP+ + Reduced_riboflavin  (cytoplasm or Unknown)
   Genes: BG10589 or BG12040 or BG12931

4. FMN reductase NADPH dependent (FMNRy)
   flavin_mononucleotide + H + Nicotinamide adenine dinucleotide phosphate reduced → flavin mononucleotide reduced + NADP+  (cytoplasm or Unknown)
   Genes: BG10589

5. Heme O synthase (HEMEOS), EC 2.5.1.-
   Farnesyl_diphosphate + H2O + Protoheme → H + Heme_O + Diphosphate  (cytoplasm or Unknown)
   Genes: BG10214 or BG13183

6. Heme A synthase (HEMEAS), EC 1.3
   H2O + Heme_O → 4 H + Heme_A  (cytoplasm or Unknown)
   Genes: BG10213

7. L lactate dehydrogenase 2 Hydroxybutanoic acid (LDH2), EC 1.1.1.27
   2_Hydroxybutyrate + NAD+ ⇌ 2_Oxobutanoate + H + Nicotinamide adenine dinucleotide reduced  (cytoplasm or Unknown)
   Genes: BG19003

8. L lactate dehydrogenase (LDH_L), EC 1.1.1.27
   4.32901e-08 PM_LDH_L_f + L_Lactate + NAD+ ⇌ H + Nicotinamide adenine dinucleotide reduced + Pyruvate  (cytoplasm or Unknown)
   Genes: BG19003

9. thioredoxin reductase NADPH (TRDR), EC 1.6.4.5, 1.8.1.9
   H + Nicotinamide adenine dinucleotide phosphate reduced + Oxidized_thioredoxin → NADP+ + Reduced_thioredoxin  (cytoplasm or Unknown)
   Genes: BG12398 or BG12391 or BG12018

10. cytochrome c oxidase He 2 (CYOO3), EC 1.9.3.1
   2 Ferrocytochrome_c [cytoplasm or Unknown] + 6 H [cytoplasm or Unknown] + 0.5 O2 [cytoplasm or Unknown] → 2 Ferricytochrome_c [cytoplasm or Unknown] + H2O [cytoplasm or Unknown] + 4 H [extracellular]
   Genes: BG10215 and BG10216 and BG10217 and BG10218

11. cytochrome c reductase menaquinol 7 3 protons (CYOR3m)
   2 Ferricytochrome_c [cytoplasm or Unknown] + H [cytoplasm or Unknown] + Menaquinol_7 [cytoplasm or Unknown] → 2 Ferrocytochrome_c [cytoplasm or Unknown] + 3 H [extracellular] + Menaquinone_7 [cytoplasm or Unknown]
   Genes: BG11325 and BG11326 and BG11327

12. NADH dehydrogenase Menaquinone 7 no proton (NADH4)
   H + Menaquinone_7 + Nicotinamide adenine dinucleotide reduced → Menaquinol_7 + NAD+  (cytoplasm or Unknown)
   Genes: BG14046 or BG13203 or BG12390

13. menaquinol oxidase 71 protons (CYTB_B2)
   2 H [cytoplasm or Unknown] + Menaquinol_7 [cytoplasm or Unknown] + 0.5 O2 [cytoplasm or Unknown] → H2O [cytoplasm or Unknown] + 2 H [extracellular] + Menaquinone_7 [cytoplasm or Unknown]
   Genes: (BG13857 and BG13858) or (BG11925 and BG11926)

14. menauinol oxidase 72 protons (CYTB_B3)
   4 H [cytoplasm or Unknown] + Menaquinol_7 [cytoplasm or Unknown] + 0.5 O2 [cytoplasm or Unknown] → H2O [cytoplasm or Unknown] + 4 H [extracellular] + Menaquinone_7 [cytoplasm or Unknown]
   Genes: BG10583 and BG10584 and BG10585 and BG10586

15. nitrate reductase (NTR3B)
   2 H [cytoplasm or Unknown] + Menaquinol_7 [cytoplasm or Unknown] + Nitrate [cytoplasm or Unknown] → H2O [cytoplasm or Unknown] + 2 H [extracellular] + Menaquinone_7 [cytoplasm or Unknown] + Nitrite [cytoplasm or Unknown]
   Genes: (BG11094 and BG11095) or (BG11081 and BG11082 and BG11083)